Mtr (MGI:MGI:894292)
GO-CAM causal activity model. Organism: Mus musculus.

Annotated activities:
- Mtr has methionine synthase activity [PMID 11158293]
- Mtr acts causally upstream of or within L-methionine biosynthetic process [PMID 11158293]